cis-2,3-Dihydro-2,3-dihydroxybiphenyl
KEGG compound C06589
Also called: cis-3-Phenylcyclohexa-3,5-diene-1,2-diol; (1S,2R)-3-Phenylcyclohexa-3,5-diene-1,2-diol

[Properties]
* Formula: C12H12O2
* Exact mass: 188.0837
* Mol weight: 188.22

[Reactions]
* cis-2,3-Dihydro-2,3-dihydroxybiphenyl + NAD+ <=> Biphenyl-2,3-diol + NADH + H+ (R05239, EC 1.3.1.56)
* Biphenyl + Oxygen + NADH + H+ <=> cis-2,3-Dihydro-2,3-dihydroxybiphenyl + NAD+ (R05263, EC 1.14.12.18)
* Biphenyl + Oxygen + NADPH + H+ <=> cis-2,3-Dihydro-2,3-dihydroxybiphenyl + NADP+ (R05264, EC 1.14.12.18)

[Pathways]
* Dioxin degradation (map00621)
* Metabolic pathways (map01100)
* Microbial metabolism in diverse environments (map01120)
* Degradation of aromatic compounds (map01220)

[Modules]
* Biphenyl degradation, biphenyl => 2-oxopent-4-enoate + benzoate (M00543)

[Cross-references]
* PubChem: 8817
* ChEBI: 15599 32922
* J-GLOBAL: J658.815H
